Alpha-1,3-mannosyl-glycoprotein 4-beta-N-acetylglucosaminyltransferase A (gene MGAT4A, UniProt O77836, BMDBP00914)

Organism: Bos taurus
Type: enzyme
EC: 2.4.1.145
General function: Involved in alpha-1,3-mannosylglycoprotein 4-beta-N-ace
Specific function: Glycosyltransferase that participates in the transfer of N-acetylglucosamine (GlcNAc) to the core mannose residues of N-linked glycans. Catalyzes the formation of the GlcNAcbeta1-4 branch on the GlcNAcbeta1-2Manalpha1-3 arm of the core structure of N-linked glycans. Essential for the production of tri- and tetra-antennary N-linked sugar chains. Involved in glucose transport by mediating SLC2A2/GLUT2 glycosylation, thereby controlling cell-surface expression of SLC2A2 in pancreatic beta cells.

Pathways:
Protein glycosylation; Protein modification

Associated metabolites:
D-Glucose; Uridine diphosphate-N-acetylglucosamine